Automatic matches of the figure's words to Mus musculus gene names (unchecked): Hxa, ao, nd, Ad

Caption: (a) Metabolic pathway enrichment analysis. (b) Shown are relative changes of metabolite levels in glycolysis, PPP, purine metabolism, and TCA cycle comparing non-treated (blue) and IS-treated (red) C2C12 cell extracts. Data are mean ± SD (n = 3), *p < 0.05, **p < 0.01, ***p < 0.0001, difference with control by unpaired t-test. Vertical axis shows absolute value (pmol/106 cells). G6P: glucose 6-phosphate; F6P: fructose 6-phosphate; F1,6P: fructose 1,6-diphosphate; GA3P: glyceraldehyde 3-phosphate; 3-PG: 3-phosphoglyceric acid; 2-PG: 2-phosphoglyceric acid; PEP: phosphoenolpyruvate; 6-PG: 6-phosphogluconate; Ru5P: ribulose 5-phosphate; PRPP: phosphoribosyl pyrophosphate; X5P: xylulose 5-phosphate; S7P: sedoheptulose 7-phosphate; E4P: erythrose 4-phosphate; IMP: inosine monophosphate; HXA: hypoxanthine; XA: xanthine. (c) Shown are total glutathione (GSH + 2GSSG) level, GSH/GSSG ratio, lactate/pyruvate ratio, G6P/R5P ratio, glutamine/2-OG ratio, total Glu-related amino acids, malate/aspartic acid ratio, and total oxaloacetate-related amino acid level comparing non-treated (blue) and IS-treated (red) C2C12 cell extracts. Data are mean ± SD (n = 3), *p < 0.05, **p < 0.01, ***p < 0.0001, difference with control by Welch t-test. Vertical axis shows absolute value (pmol/106 cells).
Paper: Metabolic alterations by indoxyl sulfate in skeletal muscle induce uremic sarcopenia in chronic kidney disease. Emiko Sato, et al. Sci Rep. 2016;6:36618. PMC5103201, F3
Pathway figure: Metabolic alterations by indoxyl sulfate in skeletal muscle induce uremic sarcopenia in chronic kidney disease
